# Oxamniquine (USAN/INN)
KEGG drug D00460
Also called: Mansil (TN); Vansil (TN)

Properties
- Formula: C14H21N3O3
- Exact mass: 279.1583
- Mol weight: 279.33

Efficacy
- Antischistosomal

Classification
- Anatomical Therapeutic Chemical (ATC) classification > P ANTIPARASITIC PRODUCTS, INSECTICIDES AND REPELLENTS > P02 ANTHELMINTICS > P02B ANTITREMATODALS > P02BA Quinoline derivatives and related substances > P02BA02 Oxamniquine
- Antimicrobials > Antiparasitics > Antitrematodal agents > Quinoline derivatives and related substances

Comment
- Quinoline derivative
- Same as: C07341
- ATC code: P02BA02

Cross-references
- CAS: 21738-42-1
- PubChem: 7847526
- LigandBox: D00460
- NIKKAJI: J11.157K
